Deoxyadenosine (cpd00438) in ModelSEED biochemistry

formula C10H13N5O3, charge 0, mass 251.0; SMILES Nc1ncnc2c1ncn2[C@H]1C[C@H](O)[C@@H](CO)O1; InChIKey OLXZPDWKRNYJJZ-RRKCRQDMSA-N

Synonyms: (2R,3S,5R)-5-(6-amino-9H-purin-9-yl)-2-(hydroxymethyl)tetrahydrofuran-3-ol; 2'-Deoxyadenosine; 2'-deoxyadenosine; 2-deoxy-adenosine; 5-(6-AMINO-PURIN-9-YL)-2-HYDROXYMETHYL-TETRAHYDRO-FURAN-3-OL; 9-(2-Deoxy-beta-D-erythro-pentofuranosyl)adenine; 9-(2-deoxy-beta-D-ribofuranosyl)-9H-purin-6-amine; adenine 2'-deoxyriboside

KEGG C00559; MetaCyc DEOXYADENOSINE; ChEBI 17256; BiGG dad_2

Formed in:
- H2O + dAMP => Phosphate + Deoxyadenosine (rxn01507, EC 3.1.3.5)
- H+ [outside] + Deoxyadenosine [outside] <=> H+ [inside] + Deoxyadenosine [inside] (rxn05317)
- Deoxyadenosine [inside] <=> Deoxyadenosine [outside] (rxn08293)
- H+ [outside] + Deoxyadenosine [third compartment] <=> H+ [inside] + Deoxyadenosine [inside] (rxn12414)
- 2 S-Adenosyl-L-methionine + L-Cysteine + Dethiobiotin <=> L-Alanine + 2 L-Methionine + BIOT + 2 Deoxyadenosine (rxn13428)
- H2O + 2'-Deoxy-3'-adenosine monophosphate => Phosphate + Deoxyadenosine (rxn41662, EC 3.1.3.34)
- H2O + dATP => Triphosphate + Deoxyadenosine (rxn56366)
- H2O + dADP => PPi + Deoxyadenosine (rxn56367)
Consumed in:
- ATP + Deoxyadenosine <=> ADP + H+ + dAMP (rxn01508, EC 2.7.1.76)
- H2O + H+ + Deoxyadenosine => NH3 + Deoxyinosine (rxn01858, EC 3.5.4.4)
- Phosphate + Deoxyadenosine <=> Adenine + deoxyribose-1-phosphate (rxn01859, EC 2.4.2.1)
- Phosphate + Deoxyadenosine <=> Adenine + DEOXY-RIBOSE-1P (rxn19453, EC 2.4.2.1)
- Deoxyadenosine + 2 Hydrogen oxide => H2O + 2'-deoxyisoguanosine (rxn45978)
- UTP + Deoxyadenosine <=> UDP + H+ + dAMP (rxn47121)
- H2O + Deoxyadenosine <=> Adenine + Thyminose (rxn60584)